MUM2 (SGD:S000000261)
Organism: Saccharomyces cerevisiae S288C
Type: Gene Ontology causal activity model

Annotated activities:
- MUM2 acts in meiotic cell cycle [mutant phenotype: PMID 22685417]
- MUM2 acts in negative regulation of pseudohyphal growth [mutant phenotype: PMID 22685417]
- MUM2 acts in premeiotic DNA replication [mutant phenotype: PMID 9504908]
- MUM2 has protein binding; input IME4 [physical interaction: PMID 22685417]
Other statements:
- MUM2 (located in cytoplasm) [high throughput direct assay: PMID 14562095]
- MUM2 (part of RNA N6-methyladenosine methyltransferase complex) [direct assay: PMID 22685417]